Pathway figure: Thiamine metabolism genes in diatoms are not regulated by thiamine despite the presence of predicted riboswitches
Paper: Thiamine metabolism genes in diatoms are not regulated by thiamine despite the presence of predicted riboswitches. Marcel Llavero‐Pasquina, et al. New Phytol. 2022 Sep;235(5):1853-1867. PMC9544697, F2
Possible Homo sapiens genes, matched automatically to the figure's text: SMAD1, BSPH1, PLP1, PTHLH, PRDX5, PDXP, IMMT, NMT1, ACAA1, NELFCD, AIR, AIRN, SLC6A20, NFS1, SAFB, TXNIP, EMP1, ACAT1, NR0B1, MPZ, PMP22, FOLR1

Caption: Proposed routes for thiamine biosynthesis in diatoms. (a) A tBlastn search using selected algal peptide sequences as queries (please refer to Supporting Information Table c) was performed against 19 diatom genomes to determine the presence (full circle P‐value > 10−20; half‐full circle P‐value > 10−3) or absence (empty circle) of different thiamine‐related genes. The presence of an associated predicted riboswitch in the 3′UTR of the gene is indicated with a hairpin symbol at the right of the circle. The genome abbreviations, accession numbers and references can be found in Table . (b) Potential thiamine biosynthetic, salvage and uptake routes in diatoms. The pathway steps with strong support across the diatom lineage are shown in green. AIR, 5‐aminoimidazole ribotide; dA, 5′‐deoxyadenosine; DXP, 1‐deoxy‐d‐xylulose 5‐phosphate; FAMP, N‐formyl‐4‐amino‐5‐aminomethyl‐2‐methylpyrimidine; GA3P, glyceraldehyde 3‐phosphate; HET‐P, hydroxyethyl‐thiazole phosphate; HMP‐P, hydroxymethyl‐pyrimidine phosphate; HMP‐PP, hydroxymethyl‐pyrimidine pyrophosphate; l‐Met, l‐methionine; NAD, nicotinamide adenine dinucleotide; PLP, pyridoxal 5′‐phosphate; SAM, S‐adenosyl methionine; TMP, thiamine monophosphate; TPP, thiamine pyrophosphate. &THI5/NMT1 candidates contain an NMT1 Pfam domain (PF09084). $THIG and THIS are encoded in the chloroplast in Phaeodactylum tricornutum, so the results can be biased in genomes that do not include chloroplast sequences. +THID, THIE and HMPK functions are performed by a single peptide in diatoms (TH1). *In some bacteria TenI accelerates a thiazole tautomerisation reaction, but it is not necessary to synthesise HET‐P (Hazra et al., ).
